PTK6 Regulates RHO GTPases, RAS GTPase and MAP kinases

Organism: Homo sapiens
Source: Reactome R-HSA-8849471

Part of: Signaling by PTK6

PTK6 promotes cell motility and migration by regulating the activity of RHO GTPases RAC1 (Chen et al. 2004) and RHOA (Shen et al. 2008). PTK6 inhibits RAS GTPase activating protein RASA1 (Shen et al. 2008) and may be involved in MAPK7 (ERK5) activation (Ostrander et al. 2007, Zheng et al. 2012)
References, PMID: 18829532, 17483331, 22084245, 15572663

Steps in order:

(1) PTK6 binds PXN
The SH2 and SH3 domains of PTK6 (BRK) interact with the N-terminal and C-terminal regions of PXN (paxillin) (Chen et al. 2004).
PXN + p-Y342-PTK6 -> p-Y342-PTK6:PXN
Compartment: cytosol
Where:
  p-Y342-PTK6: with O4'-phospho-L-tyrosine at 342
  p-Y342-PTK6:PXN = complex of PXN, p-Y342-PTK6
References, PMID: 15572663
Follows, from another pathway: ERBB2 promotes PTK6 autophosphorylation (in ERBB2 Activates PTK6 Signaling)
Next: step 2

(2) PTK6 phosphorylates PXN
Activated PTK6 (BRK) phosphorylates PXN (paxillin) on tyrosine residues Y31 and Y118. PTK6-mediated phosphorylation of PXN can be triggered by EGF stimulation (Chen et al. 2004).
p-Y342-PTK6:PXN + 2 ATP -> 2 ADP + p-Y342-PTK6 + p-Y31,Y118-PXN
Compartment: cytosol
Catalyst: p-Y342-PTK6:PXN, protein tyrosine kinase activity (active unit: p-Y342-PTK6) (EC 2.7.10.2)
Where:
  p-Y31,Y118-PXN: with O4'-phospho-L-tyrosine at 31, O4'-phospho-L-tyrosine at 118
References, PMID: 15572663
Next: step 10

(3) PTK6 binds BCAR1
Activated PTK6 (BRK) binds BCAR1 (p130CAS), and this interaction involves the SH2 domain of PTK6 (Zheng et al. 2012).
p-Y342-PTK6 + BCAR1 -> p-Y342-PTK6:BCAR1
Compartment: cytosol
Where:
  p-Y342-PTK6:BCAR1 = complex of p-Y342-PTK6, BCAR1
References, PMID: 22084245
Follows, from another pathway: ERBB2 promotes PTK6 autophosphorylation (in ERBB2 Activates PTK6 Signaling)
Next: step 4

(4) PTK6 phosphorylates BCAR1
Activated PTK6 (BRK) phosphorylates BCAR1 (p130CAS) on tyrosine residues Y165 and Y664, and possibly other tyrosine residues. PTK6-mediated phosphorylation of BCAR1 contributes to formation of peripheral focal adhesion complexes involved in cell migration. Integrin receptors, growth factor receptors and ERK5 (MAPK7) contribute to PTK6-mediated formation of peripheral adhesion complexes (Zheng et al. 2012). PTK6-mediated phosphorylation of BCAR1 can also be triggered by UV-induced DNA damage and associated signaling (Chastkofsky et al. 2015).
p-Y342-PTK6:BCAR1 + 2 ATP -> 2 ADP + p-Y342-PTK6 + p-Y165,Y664-BCAR1
Compartment: cytosol
Catalyst: p-Y342-PTK6:BCAR1, protein tyrosine kinase activity (active unit: p-Y342-PTK6) (EC 2.7.10.2)
Where:
  p-Y165,Y664-BCAR1: with O4'-phospho-L-tyrosine at 664, O4'-phospho-L-tyrosine at 165
References, PMID: 22084245, 25938342

(5) PTK6 binds ARHGAP35
Activated PTK6 (BRK) binds ARHGAP35, a Rho GTPase activating protein (GAP) (Shen et al. 2008).
ARHGAP35 + p-Y342-PTK6 -> p-Y342-PTK6:ARHGAP35
Compartment: cytosol
Where:
  p-Y342-PTK6:ARHGAP35 = complex of ARHGAP35, p-Y342-PTK6
References, PMID: 18829532
Follows, from another pathway: ERBB2 promotes PTK6 autophosphorylation (in ERBB2 Activates PTK6 Signaling)
Next: step 6

(6) PTK6 phosphorylates ARHGAP35
Activated PTK6 (BRK) phosphorylates ARHGAP35, a Rho GTPase activating protein, on tyrosine residue Y1105 (Shen et al. 2005).
p-Y342-PTK6:ARHGAP35 + ATP -> p-Y1105-ARHGAP35 + ADP + p-Y342-PTK6
Compartment: cytosol
Catalyst: p-Y342-PTK6:ARHGAP35, protein tyrosine kinase activity (active unit: p-Y342-PTK6) (EC 2.7.10.2)
Where:
  p-Y1105-ARHGAP35: with O4'-phospho-L-tyrosine at 1105
References, PMID: 18829532
Next: step 9, step 7

(7) ARHGAP35 binds RHOA:GTP
ARHGAP35 (p190 Rho GTPase activating protein) binds GTP-bound RHOA (Li et al. 1997). Phosphorylation of ARHGAP35 by SRC family kinases (Holinstat et al. 2006), including PTK6 (Shen et al. 2008), is necessary for ARHGAP35-mediated activation of Rho GTPase activity. It is uncertain whether phosphorylation of ARHGAP35 by SRC family kinases is necessary for binding to RHOA.
p-Y1105-ARHGAP35 [cytosol] + RHOA:GTP [plasma membrane] -> p-Y1105-ARHGAP35:RHOA:GTP [cytosol]
Where:
  RHOA:GTP = complex of GTP, RhoA
  p-Y1105-ARHGAP35:RHOA:GTP = complex of p-Y1105-ARHGAP35, RHOA:GTP
References, PMID: 18829532, 9407060, 16308318
Next: step 8

(8) ARHGAP35 stimulates RHOA GTPase activity
ARHGAP35 (p190 Rho GAP), phosphorylated on tyrosine residue Y1105 by PTK6 (BRK), activates RHOA GTPase activity, resulting in RHOA inactivation (Shen et al. 2008).
p-Y1105-ARHGAP35:RHOA:GTP [cytosol] -> p-Y1105-ARHGAP35 [cytosol] + Pi [cytosol] + RHOA:GDP [plasma membrane]
Catalyst: p-Y1105-ARHGAP35:RHOA:GTP [cytosol], GTPase activity (active unit: RhoA) (EC 3.6.5.-)
Where:
  RHOA:GDP = complex of GDP, RhoA
References, PMID: 18829532

(9) ARHGAP35 binds RASA1
PTK6 (BRK) mediated phosphorylation of ARHGAP35 (p190 Rho GAP) promotes binding of ARHGAP35 to RASA1 (p120 RAS GAP). Binding to ARHGAP35 inhibits RASA1-mediated stimulation of RAS GTPase activity, resulting in prolonged RAS signaling (Shen et al. 2008).
p-Y1105-ARHGAP35 + RASA1 -> p-Y1105-ARHGAP35:RASA1
Compartment: cytosol
Where:
  p-Y1105-ARHGAP35:RASA1 = complex of p-Y1105-ARHGAP35, RASA1
References, PMID: 18829532

(10) Phosphorylated PXN recruits the CRK complex
PXN (paxillin), phosphorylated by PTK6 (BRK) on tyrosine residues Y31 and Y118, recruits CRK (CrkII) complex which acts as a guanine exchange factor (GEF) for RAC1 (Chen et al. 2004).
CRK:DOCK180:ELMO1,ELMO2 + p-Y31,Y118-PXN -> p-Y31,Y118-PXN:CRK:DOCK180:ELMO1,ELMO2
Compartment: cytosol
Where:
  CRK:DOCK180:ELMO1,ELMO2 = complex of ELMO1,ELMO2, DOCK1, CRK
  ELMO1,ELMO2 = any of ELMO1, ELMO2
  p-Y31,Y118-PXN:CRK:DOCK180:ELMO1,ELMO2 = complex of CRK:DOCK180:ELMO1,ELMO2, p-Y31,Y118-PXN
References, PMID: 15572663
Next: step 11

(11) Activation of RAC1 by the PXN:CRK complex
PTK6 (BRK)-mediated phosphorylation of PXN (paxillin), which may be triggered by EGF treatment, leads to formation of the RAC1 guanyl nucleotide exchange factor complex composed of PXN and the CRK (CrkII) complex, which includes DOCK180 and ELMO1 or ELMO2. Exchange of RAC1-bound GDP for GTP results in PTK6-induced RAC1 activation, which contributes to cell migration (Chen et al. 2004).
GTP [cytosol] + RAC1:GDP [plasma membrane] -> RAC1:GTP [plasma membrane] + GDP [cytosol]
Catalyst: p-Y31,Y118-PXN:CRK:DOCK180:ELMO1,ELMO2 [cytosol], guanyl-nucleotide exchange factor activity
Where:
  RAC1:GDP = complex of GDP, RAC1
  RAC1:GTP = complex of GTP, RAC1
References, PMID: 15572663
Leads on, in another pathway, to: FMNL1 binds RAC1:GTP (in RHO GTPases Activate Formins); CIT (citron kinase) binds activated RHOA, RHOB, RHOC and RAC1 (in RHO GTPases activate CIT); RAC1 and CDC42 activate PAK2 (in RHO GTPases activate PAKs); Rac1 binds PlexinA (in SEMA3A-Plexin repulsion signaling by inhibiting Integrin adhesion); CIT-3 binds activated RHOA, RHOB, RHOC and RAC1 (in RHO GTPases activate CIT); Activated RHOA, RHOG, RAC1 and CDC42 bind KTN1 (kinectin) (in RHO GTPases activate KTN1); RAC1 and CDC42 activate PAK3 (in RHO GTPases activate PAKs); GTP-bound RAC1 and CDC42 bind IQGAPs (in RHO GTPases activate IQGAPs); Activation of PAKs by RAC1 and CDC42 (in CD28 dependent Vav1 pathway); RHOA,RHOB,RHOC,RAC1:GTP:PKN1,2,3 binds PDPK1:PIP3 (in RHO GTPases activate PKNs); RAC1:GTP and PIP3 bind WAVE Regulatory Complex (WRC) (in FCGR3A-mediated phagocytosis)

(12) RASA1 binds RAS:GTP
The human genome encodes at least 10 proteins that bind RAS and activate its intrinsic GTPase activity, resulting in the formation of inactive RAS:GDP and attenuating RAS signaling (reviewed in King et al, 2013). One of the identified RAS GAP proteins is RASA1, also known as p120 GAP. GAP proteins stimulate RAS GTPase activity by inserting a conserved arginine residue into the RAS active site, promoting a conformational change in the active site to allow GTP hydrolysis (Ahamdian et al, 2003; Scheffzek et al, 1997; Ahamdian et al, 1997). In addition to the GAP domain, most RAS GAP proteins also contain membrane targeting domains that facilitate interaction with the plasma membrane where RAS is tethered. In some cases, such as RASA3, membrane localization is constitutive, whereas in others, the GAP proteins are targeted to the membrane in response to cellular signaling. In addition to binding RAS, a number of GAP proteins also mediate other protein-protein interactions and act as scaffolds to integrate signaling; some GAPs are also known to bind and activate other small GTPases such as RAP (reviewed in King et al, 2013). Loss-of-functions mutations in RAS GAP proteins have been identified in a number of cancers (reviewed in Maertens and Cichowski, 2014).
RASA1 [cytosol] + p21 RAS:GTP [plasma membrane] -> p21 RAS:GTP:RASA1 [plasma membrane]
Where:
  p21 RAS:GTP = complex of GTP, mature p21 RAS
  mature p21 RAS = any of S-Farn-Me-PalmS KRAS4A, S-Farn-Me PalmS NRAS, S-Farn-Me-2xPalmS HRAS, S-Farn-Me KRAS4B
  S-Farn-Me-PalmS KRAS4A: with S-farnesyl-L-cysteine methyl ester at 186, S-palmitoyl-L-cysteine at 180
  S-Farn-Me PalmS NRAS: with S-farnesyl-L-cysteine methyl ester at 186, S-palmitoyl-L-cysteine at 181
  S-Farn-Me-2xPalmS HRAS: with S-farnesyl-L-cysteine methyl ester at 186, S-palmitoyl-L-cysteine at 181, S-palmitoyl-L-cysteine at 184
  S-Farn-Me KRAS4B: with S-farnesyl-L-cysteine methyl ester at 185
  p21 RAS:GTP:RASA1 = complex of RASA1, p21 RAS:GTP
References, PMID: 9302992, 23443682, 12787671, 9219684
Next: step 13

(13) RASA1 stimulates RAS GTPase activity
The intrinsic GTPase activity of RAS proteins is stimulated by the GAP protein RASA1 (reviewed in King et al, 2013).
p21 RAS:GTP:RASA1 [plasma membrane] -> p21 RAS:GDP [plasma membrane] + RASA1 [cytosol]
Catalyst: p21 RAS:GTP:RASA1 [plasma membrane], GTPase activity (active unit: RASA1) (EC 3.6.5.-)
Inhibited by: p-Y1105-ARHGAP35:RASA1 [cytosol] (active unit: p-Y1105-ARHGAP35)
Where:
  p21 RAS:GDP = complex of GDP, mature p21 RAS
References, PMID: 23443682

Genes (14): ARHGAP35, BCAR1, CRK, DOCK1, ELMO1, ELMO2, HRAS, KRAS, NRAS, PTK6, PXN, RAC1, RASA1, RHOA